2-(9Z-octadecenoyl)-sn-glycero-3-phosphocholine + (5Z,8Z,11Z,14Z)-eicosatetraenoyl-CoA = 1-(5Z,8Z,11Z,14Z)-eicosatetraenoyl-2-(9Z-octadecenoyl)-sn-glycero-3-phosphocholine + CoA
Rhea reaction RHEA:88087

Participants:
- 2-(9Z-octadecenoyl)-sn-glycero-3-phosphocholine [2-oleoyl-sn-glycero-3-phosphocholine]: CHEBI:76071; formula C26H52NO7P, charge 0; SMILES CCCCCCCC/C=C\CCCCCCCC(=O)O[C@H](CO)COP(=O)([O-])OCC[N+](C)(C)C
- (5Z,8Z,11Z,14Z)-eicosatetraenoyl-CoA [arachidonoyl-CoA(4−)]: CHEBI:57368; formula C41H62N7O17P3S, charge -4; SMILES CCCCC/C=C\C/C=C\C/C=C\C/C=C\CCCC(=O)SCCNC(=O)CCNC(=O)[C@H](O)C(C)(C)COP(=O)([O-])OP(=O)([O-])OC[C@H]1O[C@@H](n2cnc3c(N)ncnc32)[C@H](O)[C@@H]1OP(=O)([O-])[O-]
- 1-(5Z,8Z,11Z,14Z)-eicosatetraenoyl-2-(9Z-octadecenoyl)-sn-glycero-3-phosphocholine [PC(20:4(5Z,8Z,11Z,14Z)/18:1(9Z))]: CHEBI:88877; formula C46H82NO8P, charge 0
- CoA [coenzyme A(4−)]: CHEBI:57287; formula C21H32N7O16P3S, charge -4; SMILES CC(C)(COP(=O)([O-])OP(=O)([O-])OC[C@H]1O[C@@H](n2cnc3c(N)ncnc32)[C@H](O)[C@@H]1OP(=O)([O-])[O-])[C@@H](O)C(=O)NCCC(=O)NCCS
Status: approved, chemically balanced.
Specific form of: a 2-acyl-sn-glycero-3-phosphocholine + an acyl-CoA = a 1,2-diacyl-sn-glycero-3-phosphocholine + CoA (RHEA:10332)

Literature: PMID:41740885
